EC 1.3.1.122: (S)-8-oxocitronellyl enol synthase (BRENDA)
Synonyms: CrIS, CrISY, CrP5betaR4, CrP5betaR5, iridoid cyclase, iridoid synthase, IRIS, ISY, OeISY, P5betaR5
MetaCyc pathways: nepetalactone biosynthesis; secologanin and strictosidine biosynthesis

Campbell, A.; Bauchart, P.; Gold, N.D.; Zhu, Y.; De Luca, V.; Martin, V.J. Engineering of a nepetalactol-producing platform strain of Saccharomyces cerevisiae for the production of plant seco-iridoids (2016), ACS Synth. Biol., 5, 405-414 .
Organisms: 
Names used: CrIS []

Munkert, J.; Pollier, J.; Miettinen, K.; Van Moerkercke, A.; Payne, R.; Mueller-Uri, F.; Burlat, V.; OConnor, S.E.; Memelink, J.; Kreis, W.; Goossens, A. Iridoid synthase activity is common among the plant progesterone 5beta-reductase family (2015), Mol. Plant, 8, 136-152 .
Organisms: 
Names used: CrP5betaR4 CrP5betaR5 P5betaR5 []

Kries, H.; Caputi, L.; Stevenson, C.E.; Kamileen, M.O.; Sherden, N.H.; Geu-Flores, F.; Lawson, D.M.; OConnor, S.E. Structural determinants of reductive terpene cyclization in iridoid biosynthesis (2016), Nat. Chem. Biol., 12, 6-8 .
Organisms: 
Names used: CrISY iridoid cyclase []

Lichman, B.; O'Connor, S.; Kries, H. Biocatalytic strategies towards [4+2] cycloadditions (2019), Chemistry, 25, 6864-6877 .
Organisms: Catharanthus roseus
Natural substrates and products: (6E)-8-oxogeranial + NADH + H+ -> (S)-8-oxocitronellyl enol + NAD+; (6E)-8-oxogeranial + NADPH + H+ -> (S)-8-oxocitronellyl enol + NADP+
Cofactors: NADH; NADPH
Names used: iridoid synthase; ISY

Lichman, B.R.; Kamileen, M.O.; Titchiner, G.R.; Saalbach, G.; Stevenson, C.E.M.; Lawson, D.M.; O'Connor, S.E. Uncoupled activation and cyclization in catmint reductive terpenoid biosynthesis (2019), Nat. Chem. Biol., 15, 71-79 .
Organisms: Nepeta racemosa
Protein: catmint
Natural substrates and products: (6E)-8-oxogeranial + NADPH + H+ -> (S)-8-oxocitronellyl enol + NADP+
Cofactors: NADPH
Names used: iridoid synthase; ISY

Sherden, N.; Lichman, B.; Caputi, L.; Zhao, D.; Kamileen, M.; Buell, C.; O'Connor, S. Identification of iridoid synthases from Nepeta species Iridoid cyclization does not determine nepetalactone stereochemistry (2018), Phytochemistry, 145, 48-56 .
Organisms: Nepeta cataria, Nepeta racemosa
Substrates and products: (6E)-8-oxogeranial + NADPH + H+ -> cis-trans-nepetalactone + NADP+ [Nepeta cataria, Nepeta racemosa]; (6E)-8-oxogeranial + NADPH + H+ -> trans-cis-nepetalactone + NADP+ [Nepeta racemosa]
Cofactors: NADPH [Nepeta cataria, Nepeta racemosa]
KM: 0.0073 mM for (6E)-8-oxogeranial (at pH 7.0 and 30°C) [Nepeta racemosa]; 0.0262 mM for NADPH (at pH 7.0 and 30°C) [Nepeta racemosa]
kcat: 0.6 s-1 for (6E)-8-oxogeranial (at pH 7.0 and 30°C) [Nepeta racemosa]; 0.84 s-1 for NADPH (at pH 7.0 and 30°C) [Nepeta racemosa]
Source tissue: leaf [Nepeta cataria, Nepeta racemosa]
Cloning: expressed in Escherichia coli soluBL21 (DE3) cells [Nepeta cataria, Nepeta racemosa]
Purification: HisTrap column chromatography and Superdex S200 gel filtration [Nepeta cataria, Nepeta racemosa]
Names used: iridoid synthase [Nepeta cataria, Nepeta racemosa]; ISY [Nepeta cataria, Nepeta racemosa]